Caption: The biosynthetic pathway of camalexin via indole-acetaldoxime (top) based on Mucha et al. () and that of cruciferous indoles via indole glucosinolate (bottom) based on Klein and Sattely (). The dashed arrows and the square brackets emphasize proposed unstable intermediates. The common names of plants producing some compounds are shown italicized in parentheses.
Paper: Amino acid–derived defense metabolites from plants: A potential source to facilitate novel antimicrobial development. Anutthaman Parthasarathy, et al. J Biol Chem. 2021;296:100438. PMC8024917, Figure 4
Pathway figure: Biosynthetic pathway of camalexin via indole-acetaldoxime (top) based on Mucha et al
